Organism: Homo sapiens
Source: UbiBrowser, known E3 ligase substrates

Substrates (7):
- CCND1 (cyclin D1)
- CCND2 (cyclin D2): PMID 21537837
- CDT1 (chromatin licensing and DNA replication factor 1): PMID 24828503
- MAP2K6 (mitogen-activated protein kinase kinase 6): PMID 24936062
- MDM2 (MDM2 proto-oncogene): PMID 26124108
- PARD6A (par-6 family cell polarity regulator alpha): PMID 24658274
- SNAI1 (snail family transcriptional repressor 1): PMID 29117943

E3 family: F-box
E3 ubiquitin ligase: FBXO31 (F-box protein 31)
